Reaction: UDPglucose + Mandelonitrile <-> UDP + (S)-Mandelonitrile beta-D-glucoside (SABIO-RK)
MetaNetX Reaction: MNXR144380

Sorghum bicolor: cyanohydrin beta-glucosyltransferase (EC 2.4.1.85), UGT85B1 (Q9SBL1). Source: The in vitro substrate regiospecificity of recombinant UGT85B1, the cyanohydrin glucosyltransferase from Sorghum bicolor (PMID 12946413).
  Mandelonitrile + UDPglucose => (S)-Mandelonitrile beta-D-glucoside + UDP; rate law Michaelis-Menten; recombinant; pH 7.5, 30 °C; kcat 10.6 s^-1, concentration(Mandelonitrile) 1e-05 to 0.00125 M, concentration(unknown compound) 0.0021 mg/ml, concentration(UDPglucose) 0.0002 M, Km(Mandelonitrile) 0.00084 M, kcat/Km(Mandelonitrile) 1.26e+04 M^-1 s^-1
Sorghum bicolor: cyanohydrin beta-glucosyltransferase (EC 2.4.1.85), UGT85B1 (Q9SBL1). Source: Determination of catalytic key amino acids and UDP sugar donor specificity of the cyanohydrin glycosyltransferase UGT85B1 from Sorghum bicolor. Molecular modeling substantiated by site-specific mutagenesis and biochemical analyses (PMID 16169969).
  Mandelonitrile + UDPglucose => (S)-Mandelonitrile beta-D-glucoside + UDP; recombinant; pH 7.5, 30 °C; Km(UDPglucose) 0.0008 ± 0.0003 M, concentration(UDPglucose) 0.0001 to 0.0015 M, concentration(unknown compound) 0.0007 mg/ml, kcat 8.9 s^-1, concentration(Mandelonitrile) 0.005 M